CDC16: pathway-derived functional interactions
Reactome functional interaction network. Organism: Homo sapiens.

- CDC16 acts on [catalysis, inhibition, same complex, shared input] CDK2.
- CDC16 acts on [catalysis, same complex, shared input] RPS27A, UBA52, UBB, UBC.
- CDC16 acts on [catalysis] CDC6, CDT1, GMNN.
- CDC16 acts on and is acted on by [catalysis, same complex, shared input] ANAPC1, ANAPC10, ANAPC11, ANAPC15, ANAPC16, ANAPC2, ANAPC4, ANAPC5, ANAPC7, BUB1B, BUB3, CDC20, CDC23, CDC26, CDC27, CDK1, MAD2L1, UBE2C, UBE2D1, UBE2E1, UBE2S.
- CDC16 acts on and is inhibited (-) by [activation, inhibition, same complex, shared input] EHMT1, EHMT2.
- CDC16 acts on and is inhibited (-) by [activation, inhibition] VENTX.
- CDC16 is acted on by [catalysis, same complex, shared input] CCNB1, PLK1.
- CDC16 is acted on by [catalysis] ADRM1, PSMA1, PSMA2, PSMA3, PSMA4, PSMA5, PSMA6, PSMA7, PSMB1, PSMB2, PSMB3, PSMB4, PSMB5, PSMB6, PSMB7, PSMC1, PSMC2, PSMC3, PSMC4, PSMC5, PSMC6, PSMD1, PSMD11, PSMD12, PSMD13, PSMD14, PSMD2, PSMD3, PSMD6, PSMD7, PSMD8, SEM1.
- CDC16 is functionally linked, without direction, to [same complex, shared input] AURKA, AURKB, FZR1, NEK2, PTTG1, RB1, SKP2.
- CDC16 is functionally linked, without direction, to [same complex] ANAPC13.
- CDC16 is functionally linked, without direction, to [same reaction] CEBPB, NFKB1, RELA.
- CDC16 is inhibited by (-) [inhibition] CDKN1A, CDKN1B.